Ortholog: integrin alpha X
KEGG ortholog K06462
Symbol: ITGAX, CD11c

Pathways
* IgSF CAM signaling (map04517)
* Integrin signaling (map04518)
* Complement and coagulation cascades (map04610)
* Regulation of actin cytoskeleton (map04810)
* Tuberculosis (map05152)

Functional classification
* KEGG Orthology (KO) > Brite Hierarchies > Protein families: signaling and cellular processes > Cell adhesion molecules
* KEGG Orthology (KO) > Brite Hierarchies > Protein families: signaling and cellular processes > CD molecules
* Cell adhesion molecules > Integrins > Integrin alpha subunits
* CD molecules > Proteins

Genes in model organisms
* Homo sapiens (human): ITGAX
* Mus musculus (house mouse): Itgax
* Rattus norvegicus (rat): Itgax

References
* Corbi AL et al. cDNA cloning and complete primary structure of the alpha subunit of a leukocyte adhesion glycoprotein, p150,95. EMBO J 6:4023-8 (1987) PMID:3327687
* Georgakopoulos T et al. Integrin CD11c contributes to monocyte adhesion with CD11b in a differential manner and requires Src family kinase activity. Mol Immunol 45:3671-81 (2008) doi:10.1016/j.molimm.2008.04.021
